Malonyl-CoA biosynthesis in Epifagus virginiana (Beechdrops) (Orobanche virginiana)

Class: Lipid metabolism

Sub-pathway: malonyl-CoA from acetyl-CoA
Step 1 of 1: Acetyl-coenzyme A carboxylase carboxyl transferase subunit beta, gene accD, UniProt P30064, EC 2.1.3.15
  N(6)-carboxybiotinyl-L-lysyl-[protein] + acetyl-CoA = N(6)-biotinyl-L-lysyl-[protein] + malonyl-CoA [RHEA:54728]
  Cofactors: Zn(2+)
  Location: Plastid stroma
  Evidence for the pathway: by sequence model
